Rab GTPases
Signalling relations curated in SPIKE. Organism: Homo sapiens.
The Rab family of proteins is a member of the Ras superfamily of monomeric G proteins. Approximately 70 types of Rabs have now been identified in humans.

Rab GTPases as coordinators of vesicle traffic
Nature Reviews Molecular Cell Biology 10, 513-525 

- Family with members: RAB20, RAB5A, RAB4A, RAB3B, RAB40AL, RAB3A, RAB25, RAB2A, RAB1A, RAB2B, RAB33B, RAB14, RAB6B, RAB1B, RAB3D, RAB7A, RAB26, RAB43, RAB22A, RAB10, RAB12, RAB40C, RAB3C, RAB33A, RAB40A, RAB28, RAB36, RAB6C, RAB39A, RAB7B, RAB38, RAB9B, RAB9A, RAB32, RAB8B, RAB4B, RAB24, RAB31, RAB15, RAB42, RAB8A, RAB11A, RAB18, RAB23, RAB37, RAB41, RAB11B, RAB27B, RAB34, RAB27A, RAB13, RAB19, RAB6A, RAB35, RAB5B, RAB40B, RAB17, RAB30, RAB21, RAB5C